GNL1 (guanine nucleotide binding protein-like 1)
Signalling relations curated in SPIKE. Organism: Homo sapiens.

- Upstream: ATM regulates (effect not stated) GNL1 by phosphorylation [Matsuoka 2007, PMID 17525332]
- Interacts with: GDI1 (Y2H) [PMID 18255255]; ZNF212 (Y2H) [PMID 18255255]; OPRPN (Y2H) [PMID 18255255]; HCLS1 (IP) [PMID 16713569]